BMS 191095
Mus musculus, Comparative Toxicogenomics Database, MeSH C428117

Effects on cell and tissue processes:
- BMS 191095 inhibits the reaction [Glyburide affects regulation of membrane potential], in Heart (PMID 14596790)
